Quinolones
Oryctolagus cuniculus, Comparative Toxicogenomics Database, MeSH D015363

Effects on cell and tissue processes:
- Quinolones results in decreased positive regulation of cap-dependent translational initiation, in Reticulocytes, Cell-Free System (PMID 27592390)
